Erythrocyte cell-platelet cell adhesion mediated by ICAM4 receptor ligand and integrin ITGA2B:ITGB3 complex receptor (HUMAN)
Organism: Homo sapiens
Type: Gene Ontology causal activity model
Gene products: ICAM4, ITGA2B, ITGB3

Activities in causal order:
1. receptor ligand activity, enabled by ICAM4 [PMID 12477717]
   input: integrin alphaIIb-beta3 complex [PMID 12477717]
   occurs in: plasma membrane (part of erythrocyte) [GO_REF:0000024]
   part of: cell-cell adhesion mediated by integrin (part of heterotypic cell-cell adhesion) [PMID 12477717]
   directly positively regulates (+) step 2 (integrin alphaIIb-beta3 complex cell adhesion receptor activity) [PMID 12526797, PMID 3340213]

2. cell adhesion receptor activity, enabled by integrin alphaIIb-beta3 complex (made of ITGA2B, ITGB3) [PMID 12477717]
   occurs in: plasma membrane (part of platelet) [PMID 20020534]
   part of: cell-cell adhesion mediated by integrin (part of heterotypic cell-cell adhesion) [PMID 12477717]